Palmitic Acid (part 4 of 8)
Homo sapiens, Comparative Toxicogenomics Database, MeSH D019308

- Capsaicin inhibits the reaction [Palmitic Acid results in increased phosphorylation of MAPK14 protein] (PMID 21745629)
- [Palmitic Acid co-treated with Arsenic] results in increased expression of MAPK14 mRNA (PMID 33736254)
- Docosahexaenoic Acids inhibits the reaction [Palmitic Acid results in increased phosphorylation of MAPK3 protein] (PMID 24986865)
- Capsaicin inhibits the reaction [Palmitic Acid results in increased phosphorylation of MAPK8 protein] (PMID 21745629)
- Capsaicin inhibits the reaction [Palmitic Acid results in increased phosphorylation of MAPK9 protein] (PMID 21745629)
- Palmitic Acid inhibits the reaction [Quercetin results in decreased expression of MET protein] (PMID 25971889)
- 3-N-1(spermine)-7, 24-dihydroxy-5-cholestane 24-sulfate inhibits the reaction [[Palmitic Acid co-treated with Oleic Acid] results in increased expression of MFF mRNA] (PMID 32369900)
- [Palmitic Acid co-treated with Oleic Acid] results in increased expression of MFF mRNA (PMID 32369900)
- 3-N-1(spermine)-7, 24-dihydroxy-5-cholestane 24-sulfate inhibits the reaction [[Palmitic Acid co-treated with Oleic Acid] results in decreased expression of MFN1 mRNA] (PMID 32369900)
- [Palmitic Acid co-treated with Oleic Acid] results in decreased expression of MFN1 mRNA (PMID 32369900)
- Fenofibrate inhibits the reaction [[Fructose co-treated with Palmitic Acid] results in decreased expression of MFN2 protein] (PMID 32730863)
- [Fructose co-treated with Palmitic Acid] results in decreased expression of MFN2 protein (PMID 32730863)
- [Oleic Acid co-treated with Palmitic Acid] results in decreased expression of MIR30A mRNA (PMID 39423997)
- [Oleic Acid co-treated with Palmitic Acid] results in decreased expression of MIR675 mRNA (PMID 39423997)
- [Oleic Acid co-treated with Palmitic Acid] results in decreased expression of MMP2 mRNA (PMID 26187275)
- Coptidis rhizoma extract inhibits the reaction [[Oleic Acid co-treated with Palmitic Acid] results in increased expression of MMP9 protein] (PMID 38103844)
- [Oleic Acid co-treated with Palmitic Acid] results in increased expression of MMP9 protein (PMID 38103844)
- CCG 1423 inhibits the reaction [Palmitic Acid affects the localization of MRTFA protein] (PMID 21393865)
- [Palmitic Acid co-treated with Arsenic] results in increased expression of MT2A mRNA (PMID 33736254)
- Diosgenin inhibits the reaction [[Oleic Acid co-treated with Palmitic Acid] results in increased expression of MTOR mRNA] (PMID 39536891)
- Diosgenin inhibits the reaction [[Oleic Acid co-treated with Palmitic Acid] results in increased phosphorylation of MTOR protein] (PMID 39536891)
- MTOR protein inhibits the reaction [Diosgenin inhibits the reaction [[Oleic Acid co-treated with Palmitic Acid] results in increased expression of RELA mRNA]] (PMID 39536891)
- MTOR protein inhibits the reaction [Diosgenin inhibits the reaction [[Oleic Acid co-treated with Palmitic Acid] results in increased expression of RELA protein]] (PMID 39536891)
- MTOR protein inhibits the reaction [Diosgenin inhibits the reaction [[Oleic Acid co-treated with Palmitic Acid] results in increased expression of VEGFA mRNA]] (PMID 39536891)
- MTOR protein inhibits the reaction [Diosgenin inhibits the reaction [[Oleic Acid co-treated with Palmitic Acid] results in increased expression of VEGFA protein]] (PMID 39536891)
- [Oleic Acid co-treated with Palmitic Acid] results in increased expression of MTOR mRNA (PMID 39536891)
- [Oleic Acid co-treated with Palmitic Acid] results in increased phosphorylation of MTOR protein (PMID 39536891)
- sarpogrelate inhibits the reaction [Palmitic Acid results in increased activity of MTOR protein] (PMID 27133527)
- Sirolimus inhibits the reaction [Palmitic Acid results in increased activity of MTOR protein] (PMID 27133527)
- isosilybin inhibits the reaction [[Oleic Acid co-treated with Palmitic Acid] results in decreased expression of MTTP mRNA] (PMID 36347319)
- [Oleic Acid co-treated with Palmitic Acid] results in decreased expression of MTTP mRNA (PMID 36347319, 38092172)
- [Palmitic Acid co-treated with Oleic Acid co-treated with TNF protein] results in increased expression of MTTP mRNA (PMID 30547786)
- [Palmitic Acid co-treated with Oleic Acid] results in increased expression of MTTP mRNA (PMID 30547786)
- nuciferine inhibits the reaction [Palmitic Acid results in increased expression of MYD88 protein] (PMID 38006352)
- [Palmitic Acid co-treated with Arsenic] affects the expression of NAIP mRNA (PMID 33736254)
- Deferoxamine promotes the reaction [Palmitic Acid results in increased expression of NCOA4 protein] (PMID 32283200)
- ferric ammonium citrate inhibits the reaction [Palmitic Acid results in increased expression of NCOA4 protein] (PMID 32283200)
- Wortmannin inhibits the reaction [Palmitic Acid results in increased expression of NCOA4 protein] (PMID 32283200)
- Escin inhibits the reaction [[Palmitic Acid co-treated with Oleic Acid] results in decreased expression of NFE2L2 protein] (PMID 36905866)
- Fenofibrate inhibits the reaction [[Fructose co-treated with Palmitic Acid] results in decreased expression of NFE2L2 protein] (PMID 32730863)
- [Fructose co-treated with Palmitic Acid] results in decreased expression of NFE2L2 protein (PMID 32730863)
- ginkgolide B inhibits the reaction [[Palmitic Acid co-treated with Oleic Acid] results in decreased expression of and affects the localization of NFE2L2 protein] (PMID 32976958)
- neohesperidin inhibits the reaction [Palmitic Acid results in decreased expression of NFE2L2 mRNA] (PMID 32759940)
- nuciferine inhibits the reaction [Palmitic Acid results in decreased expression of NFE2L2 protein] (PMID 38006352)
- [Palmitic Acid co-treated with Oleic Acid] results in decreased expression of and affects the localization of NFE2L2 protein (PMID 32976958, 36905866)
- [Palmitic Acid co-treated with Oleic Acid] results in decreased expression of NFE2L2 protein (PMID 36905866)
- SR18292 inhibits the reaction [neohesperidin inhibits the reaction [Palmitic Acid results in decreased expression of NFE2L2 mRNA]] (PMID 32759940)
- nuciferine inhibits the reaction [Palmitic Acid results in increased phosphorylation of NFKBIA protein] (PMID 38006352)
- Rosiglitazone inhibits the reaction [Palmitic Acid results in increased expression of NOS2 mRNA] (PMID 18155663)
- Agmatine inhibits the reaction [Palmitic Acid results in increased activity of and results in decreased phosphorylation of NOS3 protein] (PMID 35747990)
- dorsomorphin inhibits the reaction [Agmatine inhibits the reaction [Palmitic Acid results in increased activity of and results in decreased phosphorylation of NOS3 protein]] (PMID 35747990)
- Palmitic Acid results in increased activity of and results in decreased phosphorylation of NOS3 protein (PMID 35747990)
- geraniol inhibits the reaction [Palmitic Acid results in increased expression of NOX1 protein] (PMID 27107694)
- [Palmitic Acid co-treated with Oleic Acid] results in decreased expression of NPC1L1 mRNA (PMID 38953992)
- Escin inhibits the reaction [[Palmitic Acid co-treated with Oleic Acid] results in decreased expression of NQO1 protein] (PMID 36905866)
- nuciferine inhibits the reaction [Palmitic Acid results in decreased expression of NQO1 protein] (PMID 38006352)
- [Palmitic Acid co-treated with Arsenic] results in increased expression of NQO1 mRNA (PMID 33736254)
- [Palmitic Acid co-treated with Oleic Acid] results in decreased expression of NQO1 protein (PMID 36905866)
- [Palmitic Acid co-treated with Oleic Acid] affects the expression of NR1H4 mRNA (PMID 30547786)
- [Palmitic Acid co-treated with Oleic Acid co-treated with TNF protein] affects the expression of NR1H4 mRNA (PMID 30547786)
- Permethrin inhibits the reaction [Palmitic Acid results in increased expression of NR1H4 mRNA] (PMID 30738135)
- [Palmitic Acid co-treated with Oleic Acid] results in decreased expression of NR1I2 mRNA (PMID 38953992)
- Fenofibrate inhibits the reaction [[Fructose co-treated with Palmitic Acid] results in decreased expression of OPA1 protein] (PMID 32730863)
- [Fructose co-treated with Palmitic Acid] results in decreased expression of OPA1 protein (PMID 32730863)
- [Palmitic Acid co-treated with Arsenic] results in increased expression of OXR1 mRNA (PMID 33736254)
- [Palmitic Acid co-treated with Arsenic] results in increased expression of OXSR1 mRNA (PMID 33736254)
- [Cadmium Chloride results in increased abundance of Cadmium] inhibits the reaction [Palmitic Acid results in increased expression of PCK1 mRNA] (PMID 39296152)
- MRI-1867 inhibits the reaction [[osteum co-treated with Palmitic Acid] results in increased expression of PDGFA mRNA] (PMID 31454063)
- [osteum co-treated with Palmitic Acid] results in increased expression of PDGFA mRNA (PMID 31454063)
- [Palmitic Acid co-treated with Oleic Acid co-treated with TNF protein] results in increased expression of PDK4 mRNA (PMID 30547786)
- [Palmitic Acid co-treated with Oleic Acid co-treated with TNF protein] results in increased expression of PDK4 protein (PMID 30547786)
- [Palmitic Acid co-treated with Oleic Acid] results in increased expression of PDK4 mRNA (PMID 30547786)
- [Palmitic Acid co-treated with Oleic Acid] results in increased expression of PDK4 protein (PMID 30547786)
- Palmitic Acid inhibits the reaction [Glucose affects the localization of PDX1 protein] (PMID 22558381)
- [Palmitic Acid co-treated with Oleic Acid] affects the expression of PEBP1 mRNA (PMID 30547786)
- [Palmitic Acid co-treated with Oleic Acid co-treated with TNF protein] affects the expression of PEBP1 mRNA (PMID 30547786)
- [Palmitic Acid co-treated with Oleic Acid] affects the expression of PIK3C2A mRNA (PMID 30547786)
- [Cadmium Chloride results in increased abundance of Cadmium] inhibits the reaction [Palmitic Acid results in decreased expression of PIK3CA protein] (PMID 39296152)
- 3-N-1(spermine)-7, 24-dihydroxy-5-cholestane 24-sulfate inhibits the reaction [[Palmitic Acid co-treated with Oleic Acid] results in decreased expression of PINK1 mRNA] (PMID 32369900)
- [Palmitic Acid co-treated with Oleic Acid] results in decreased expression of PINK1 mRNA (PMID 32369900)
- Palmitic Acid inhibits the reaction [Cyclosporine results in decreased expression of PINK1 protein] (PMID 40023272)
- [Palmitic Acid co-treated with Oleic Acid] affects the expression of PKLR mRNA (PMID 30547786)
- [Palmitic Acid co-treated with Oleic Acid co-treated with TNF protein] affects the expression of PKLR mRNA (PMID 30547786)
- [[Cadmium Chloride results in increased abundance of Cadmium] which co-treated with Palmitic Acid] results in increased expression of PKM protein (PMID 39296152)
- [Palmitic Acid co-treated with Oleic Acid co-treated with TNF protein] affects the expression of PLD1 mRNA (PMID 30547786)
- [Palmitic Acid co-treated with Oleic Acid co-treated with TNF protein] results in increased expression of PLIN2 mRNA (PMID 30547786)
- [Palmitic Acid co-treated with Oleic Acid co-treated with TNF protein] results in increased expression of PLIN2 protein (PMID 30547786)
- [Palmitic Acid co-treated with Oleic Acid] results in increased expression of PLIN2 mRNA (PMID 30547786, 38117326)
- [Palmitic Acid co-treated with Oleic Acid] results in increased expression of PLIN2 protein (PMID 30547786)
- [Palmitic Acid co-treated with Oleic Acid] results in increased expression of PLIN3 mRNA (PMID 30547786)
- nuciferine inhibits the reaction [Palmitic Acid results in decreased expression of PNPLA2 protein] (PMID 38006352)
- [Palmitic Acid co-treated with Oleic Acid] affects the expression of PNPLA3 mRNA (PMID 30547786)
- [Palmitic Acid co-treated with Oleic Acid co-treated with TNF protein] affects the expression of PNPLA3 mRNA (PMID 30547786)
- acadesine inhibits the reaction [[Glucose co-treated with Palmitic Acid] results in decreased expression of PPARA mRNA] (PMID 39265716)
- Coptidis rhizoma extract inhibits the reaction [[Oleic Acid co-treated with Palmitic Acid] results in decreased expression of PPARA mRNA] (PMID 38103844)
- dorsomorphin promotes the reaction [[Glucose co-treated with Palmitic Acid] results in decreased expression of PPARA mRNA] (PMID 39265716)
- [Glucose co-treated with Palmitic Acid] results in decreased expression of PPARA mRNA (PMID 39265716)
- isosilybin inhibits the reaction [[Oleic Acid co-treated with Palmitic Acid] results in decreased expression of PPARA mRNA] (PMID 36347319)
- isosilybin inhibits the reaction [[Oleic Acid co-treated with Palmitic Acid] results in decreased expression of PPARA protein] (PMID 36347319)
- Ivermectin inhibits the reaction [Palmitic Acid results in increased expression of PPARA mRNA] (PMID 30738135)
- [nuciferine co-treated with Palmitic Acid] results in increased expression of PPARA mRNA (PMID 30129056)
- nuciferine inhibits the reaction [Palmitic Acid results in decreased expression of PPARA protein] (PMID 30129056)
- [Oleic Acid co-treated with Palmitic Acid] results in decreased expression of PPARA mRNA (PMID 36347319, 38103844)
- [Oleic Acid co-treated with Palmitic Acid] results in decreased expression of PPARA protein (PMID 36347319)
- Palmitic Acid binds to and results in increased activity of PPARA protein (PMID 10403814)
- [Palmitic Acid co-treated with Arsenic] results in increased expression of PPARA mRNA (PMID 33736254)
- [Palmitic Acid co-treated with Oleic Acid] affects the expression of PPARA mRNA (PMID 30547786)
- [Palmitic Acid co-treated with Oleic Acid co-treated with TNF protein] results in increased expression of PPARA mRNA (PMID 30547786)
- Permethrin inhibits the reaction [Palmitic Acid results in increased expression of PPARA mRNA] (PMID 30738135)
- PPARGC1A protein affects the reaction [[Glucose co-treated with Palmitic Acid] results in decreased expression of PPARA mRNA] (PMID 39265716)
- TERT protein inhibits the reaction [[Glucose co-treated with Palmitic Acid] results in decreased expression of PPARA mRNA] (PMID 39265716)
- [Palmitic Acid co-treated with Oleic Acid co-treated with TNF protein] affects the expression of PPARD mRNA (PMID 30547786)
- [Palmitic Acid co-treated with Oleic Acid] results in increased expression of PPARD mRNA (PMID 30547786)
- acadesine inhibits the reaction [[Glucose co-treated with Palmitic Acid] results in decreased expression of PPARG mRNA] (PMID 39265716)
- Coptidis rhizoma extract inhibits the reaction [[Oleic Acid co-treated with Palmitic Acid] results in increased expression of PPARG mRNA] (PMID 38103844)
- Coptidis rhizoma extract inhibits the reaction [[Oleic Acid co-treated with Palmitic Acid] results in increased expression of PPARG protein] (PMID 38103844)
- dorsomorphin promotes the reaction [[Glucose co-treated with Palmitic Acid] results in decreased expression of PPARG mRNA] (PMID 39265716)
- Escin inhibits the reaction [[Palmitic Acid co-treated with Oleic Acid] results in decreased expression of PPARG protein] (PMID 36905866)
- [Glucose co-treated with Palmitic Acid] results in decreased expression of PPARG mRNA (PMID 39265716)
- [Oleic Acid co-treated with Palmitic Acid] results in increased expression of PPARG mRNA (PMID 38103844)
- [Oleic Acid co-treated with Palmitic Acid] results in increased expression of PPARG protein (PMID 38103844)
- [Palmitic Acid co-treated with Oleic Acid] results in decreased expression of PPARG protein (PMID 36905866)
- PPARGC1A protein affects the reaction [[Glucose co-treated with Palmitic Acid] results in decreased expression of PPARG mRNA] (PMID 39265716)
- TERT protein inhibits the reaction [[Glucose co-treated with Palmitic Acid] results in decreased expression of PPARG mRNA] (PMID 39265716)
- trigonelline inhibits the reaction [Palmitic Acid results in increased expression of PPARG protein] (PMID 30208301)
- acadesine inhibits the reaction [[Glucose co-treated with Palmitic Acid] results in decreased expression of PPARGC1A mRNA] (PMID 39265716)
- acadesine inhibits the reaction [[Glucose co-treated with Palmitic Acid] results in decreased expression of PPARGC1A protein] (PMID 39265716)
- dorsomorphin promotes the reaction [[Glucose co-treated with Palmitic Acid] results in decreased expression of PPARGC1A mRNA] (PMID 39265716)
- dorsomorphin promotes the reaction [[Glucose co-treated with Palmitic Acid] results in decreased expression of PPARGC1A protein] (PMID 39265716)
- Fenofibrate inhibits the reaction [[Fructose co-treated with Palmitic Acid] results in decreased expression of PPARGC1A protein] (PMID 32730863)
- [Fructose co-treated with Palmitic Acid] results in decreased expression of PPARGC1A protein (PMID 32730863)
- [Glucose co-treated with Palmitic Acid] results in decreased expression of PPARGC1A mRNA (PMID 39265716)
- [Glucose co-treated with Palmitic Acid] results in decreased expression of PPARGC1A protein (PMID 39265716)
- nuciferine inhibits the reaction [Palmitic Acid results in decreased expression of PPARGC1A mRNA] (PMID 30129056)
- nuciferine inhibits the reaction [Palmitic Acid results in decreased expression of PPARGC1A protein] (PMID 30129056)
- PPARGC1A protein affects the reaction [[Glucose co-treated with Palmitic Acid] results in decreased expression of TERT mRNA] (PMID 39265716)
- PPARGC1A protein affects the reaction [[Glucose co-treated with Palmitic Acid] results in decreased expression of TERT protein] (PMID 39265716)
- PPARGC1A protein affects the reaction [[Glucose co-treated with Palmitic Acid] results in decreased expression of TFAM mRNA] (PMID 39265716)
- TERT protein inhibits the reaction [[Glucose co-treated with Palmitic Acid] results in decreased expression of PPARGC1A protein] (PMID 39265716)
- [Palmitic Acid co-treated with Arsenic] results in increased expression of PRDX1 mRNA (PMID 33736254)
- nuciferine inhibits the reaction [Palmitic Acid results in decreased phosphorylation of PRKAA1 protein] (PMID 38006352)
- [Palmitic Acid co-treated with Oleic Acid co-treated with TNF protein] affects the expression of PRKAA1 mRNA (PMID 30547786)
- PRKAA1 protein results in increased oxidation of Palmitic Acid (PMID 31040181)
- nuciferine inhibits the reaction [Palmitic Acid results in decreased phosphorylation of PRKAA2 protein] (PMID 38006352)
- [Palmitic Acid co-treated with Oleic Acid] affects the expression of PRKAA2 mRNA (PMID 30547786)
- [Palmitic Acid co-treated with Oleic Acid co-treated with TNF protein] affects the expression of RAB18 mRNA (PMID 30547786)
- 3,3',4,5'-tetrahydroxystilbene inhibits the reaction [Palmitic Acid results in increased phosphorylation of and results in increased activity of RELA protein] (PMID 25815690)
- 3-(4-methylphenylsulfonyl)-2-propenenitrile inhibits the reaction [Palmitic Acid results in increased phosphorylation of RELA protein] (PMID 37769864)
- cyanidin-3-O-beta-glucopyranoside inhibits the reaction [Palmitic Acid affects the localization of and results in increased activity of RELA protein] (PMID 26422990)
- Diosgenin inhibits the reaction [[Oleic Acid co-treated with Palmitic Acid] results in increased expression of RELA mRNA] (PMID 39536891)
- Diosgenin inhibits the reaction [[Oleic Acid co-treated with Palmitic Acid] results in increased expression of RELA protein] (PMID 39536891)
- morroniside inhibits the reaction [Palmitic Acid results in increased phosphorylation of RELA protein] (PMID 37769864)
- nuciferine inhibits the reaction [Palmitic Acid results in increased phosphorylation of RELA protein] (PMID 38006352)
- [Oleic Acid co-treated with Palmitic Acid] results in increased expression of RELA mRNA (PMID 39536891)
- [Oleic Acid co-treated with Palmitic Acid] results in increased expression of RELA protein (PMID 39536891)
- Palmitic Acid affects the localization of and results in increased activity of RELA protein (PMID 26422990)
- Palmitic Acid results in increased phosphorylation of and results in increased activity of RELA protein (PMID 25815690)
- RELA protein affects the reaction [Palmitic Acid results in increased expression of SREBF1 protein] (PMID 37769864)
- RELA protein affects the reaction [Palmitic Acid results in increased expression of TNF protein] (PMID 37769864)
- tin protoporphyrin IX inhibits the reaction [3,3',4,5'-tetrahydroxystilbene inhibits the reaction [Palmitic Acid results in increased phosphorylation of and results in increased activity of RELA protein]] (PMID 25815690)
- wedelolactone inhibits the reaction [Palmitic Acid affects the localization of and results in increased activity of RELA protein] (PMID 26422990)
- [Palmitic Acid co-treated with Oleic Acid co-treated with TNF protein] affects the expression of RHEB mRNA (PMID 30547786)
- [Palmitic Acid co-treated with Oleic Acid] affects the expression of RHOB mRNA (PMID 30547786)
- [Palmitic Acid co-treated with Oleic Acid co-treated with TNF protein] affects the expression of RHOB mRNA (PMID 30547786)
- [Palmitic Acid co-treated with Oleic Acid co-treated with TNF protein] results in increased expression of ROCK2 protein (PMID 30547786)
- [Palmitic Acid co-treated with Oleic Acid] results in increased expression of ROCK2 protein (PMID 30547786)
- [Palmitic Acid co-treated with Oleic Acid] results in decreased expression of SCARB1 mRNA (PMID 38953992)
- morroniside inhibits the reaction [Palmitic Acid results in increased expression of SCD protein] (PMID 37769864)
- [Palmitic Acid co-treated with Oleic Acid co-treated with TNF protein] affects the expression of SCD mRNA (PMID 30547786)
- [Palmitic Acid co-treated with Oleic Acid] results in increased expression of SCD mRNA (PMID 30547786)
- 3-(4-methylphenylsulfonyl)-2-propenenitrile inhibits the reaction [Palmitic Acid results in increased expression of SCD1 protein] (PMID 37769864)
- Coptidis rhizoma extract inhibits the reaction [[Oleic Acid co-treated with Palmitic Acid] results in increased expression of SCD1 mRNA] (PMID 38103844)
- [Oleic Acid co-treated with Palmitic Acid] results in increased expression of SCD1 mRNA (PMID 38103844)
- cyanidin-3-O-beta-glucopyranoside inhibits the reaction [Palmitic Acid results in increased expression of SELE mRNA] (PMID 26422990)
- wedelolactone inhibits the reaction [Palmitic Acid results in increased expression of SELE mRNA] (PMID 26422990)
- [Palmitic Acid co-treated with Oleic Acid co-treated with TNF protein] affects the expression of SERPINE1 mRNA (PMID 30547786)
- 6-chloro-2,3,4,9-tetrahydro-1H-carbazole-1-carboxamide inhibits the reaction [Resveratrol inhibits the reaction [Palmitic Acid results in decreased activity of SIRT1 protein]] (PMID 25943029)
- 6-chloro-2,3,4,9-tetrahydro-1H-carbazole-1-carboxamide promotes the reaction [Palmitic Acid results in decreased activity of SIRT1 protein] (PMID 25943029)
- Fenofibrate inhibits the reaction [[Fructose co-treated with Palmitic Acid] results in decreased expression of SIRT1 protein] (PMID 32730863)
- [Fructose co-treated with Palmitic Acid] results in decreased expression of SIRT1 protein (PMID 32730863)
- [Palmitic Acid co-treated with Glucose] promotes the reaction [Glutathione binds to SIRT1 protein] (PMID 24451382)
- [Palmitic Acid co-treated with Glucose] results in increased oxidation of and results in decreased activity of SIRT1 protein (PMID 24451382)
- Resveratrol inhibits the reaction [Palmitic Acid results in decreased activity of SIRT1 protein] (PMID 25943029)
- SIRT1 protein inhibits the reaction [[Palmitic Acid co-treated with Glucose] results in increased acetylation of TP53 protein] (PMID 24451382)
- SIRT1 protein inhibits the reaction [Palmitic Acid results in decreased activity of SIRT1 protein] (PMID 25943029)
- SIRT1 protein promotes the reaction [Resveratrol inhibits the reaction [Palmitic Acid results in decreased activity of SIRT1 protein]] (PMID 25943029)
- [Glucose co-treated with Palmitic Acid] results in decreased expression of SLC27A2 mRNA (PMID 39265716)
- [Oleic Acid co-treated with Palmitic Acid] results in decreased expression of SLC27A2 mRNA (PMID 38092172)
- [Palmitic Acid co-treated with Oleic Acid co-treated with TNF protein] affects the expression of SLC2A1 mRNA (PMID 30547786)
- [[Cadmium Chloride results in increased abundance of Cadmium] which co-treated with Palmitic Acid] results in increased expression of SLC2A2 mRNA (PMID 39296152)
- [Palmitic Acid co-treated with Oleic Acid] results in decreased expression of SLC2A2 mRNA (PMID 30547786)
- Cyclosporine inhibits the reaction [Palmitic Acid results in decreased expression of SLC2A4 protein] (PMID 40023272)
- [Palmitic Acid co-treated with Arsenic] affects the expression of SLC2A4 mRNA (PMID 33736254)
- [Palmitic Acid co-treated with Arsenic] affects the expression of SLC38A2 mRNA (PMID 33736254)
- [Palmitic Acid co-treated with Oleic Acid co-treated with TNF protein] results in increased expression of SNAP23 mRNA (PMID 30547786)
- [Palmitic Acid co-treated with Oleic Acid] results in increased expression of SNAP23 mRNA (PMID 30547786)
- [Palmitic Acid co-treated with Oleic Acid co-treated with TNF protein] affects the expression of SOCS1 mRNA (PMID 30547786)
- [Palmitic Acid co-treated with Oleic Acid co-treated with TNF protein] results in increased expression of SOCS2 mRNA (PMID 30547786)
- [Palmitic Acid co-treated with Oleic Acid] results in increased expression of SOCS2 mRNA (PMID 30547786)
- [Palmitic Acid co-treated with Arsenic] affects the expression of SOCS3 mRNA (PMID 33736254)
- [Palmitic Acid co-treated with Oleic Acid co-treated with TNF protein] results in increased expression of SOCS3 mRNA (PMID 30547786)
- Rosiglitazone inhibits the reaction [Palmitic Acid results in decreased expression of SOD1 mRNA] (PMID 18155663)
- [Palmitic Acid co-treated with Oleic Acid co-treated with TNF protein] affects the expression of SOD2 mRNA (PMID 30547786)
- Cycloheximide promotes the reaction [Palmitic Acid results in increased degradation of SORT1 protein] (PMID 24986865)
- Docosahexaenoic Acids inhibits the reaction [Cycloheximide promotes the reaction [Palmitic Acid results in increased degradation of SORT1 protein]] (PMID 24986865)
- Docosahexaenoic Acids inhibits the reaction [Palmitic Acid results in decreased expression of SORT1 protein] (PMID 24986865)
- Eicosapentaenoic Acid inhibits the reaction [Palmitic Acid results in decreased expression of SORT1 protein] (PMID 24986865)
- Deferoxamine promotes the reaction [Palmitic Acid results in increased expression of SQSTM1 protein] (PMID 32283200)
- Escin inhibits the reaction [[Palmitic Acid co-treated with Oleic Acid] results in increased expression of SQSTM1 protein] (PMID 36905866)
- lactucin inhibits the reaction [[[Palmitic Acid co-treated with Oleic Acid] results in increased abundance of Fatty Acids, Nonesterified] which results in increased expression of SQSTM1 mRNA] (PMID 36055749)
